Organism: Homo sapiens

Regulation collected from pathway and interaction resources:
1. AR (Androgen receptor) regulates transcription of [this gene product] [HTRIdb; PMID 20610535]
2. FOXP3 (Forkhead box protein P3) regulates transcription of [this gene product] [HTRIdb; PMID 20554955]

Intercellular roles and location: intracellular

Target: AKIRIN1
Identifier: Q9H9L7
Protein name: Akirin-1